Pathway: urea degradation
Organism: Sinorhizobium medicae (strain WSM419) (Ensifer medicae)

Class: Nitrogen metabolism

Sub-pathway: CO(2) and NH(3) from urea (urease route)
Step 1 of 1: Urease subunit gamma, gene ureA (Smed_2388), UniProt A6UC40, EC 3.5.1.5
  urea + 2 H2O + H(+) = hydrogencarbonate + 2 NH4(+) [RHEA:20557]
  Location: Cytoplasm
  Evidence for the pathway: by sequence model
Step 1 of 1: Urease subunit beta, gene ureB (Smed_2386), UniProt A6UC38, EC 3.5.1.5
  urea + 2 H2O + H(+) = hydrogencarbonate + 2 NH4(+) [RHEA:20557]
  Location: Cytoplasm
  Evidence for the pathway: by sequence model
Step 1 of 1: Urease subunit alpha, gene ureC (Smed_2383), UniProt A6UC35, EC 3.5.1.5
  urea + 2 H2O + H(+) = hydrogencarbonate + 2 NH4(+) [RHEA:20557]
  Cofactors: Ni cation
  Location: Cytoplasm
  Evidence for the pathway: by sequence model
